Possible Homo sapiens genes, matched automatically to the figure's text: NPR1, HSR, NOA1, DCD, CS

Caption: (a) Heat stress triggers nitric oxide (NO) production and increases calcium levels. Increased calcium concentration through its sensor proteins activates genes GSNOR (S-nitrosoglutathione reductase) and HOT5 (hot temperature 5), thus fine-tuning NO levels. NO leads to S-nitrosylation of cysteine in NPR1 (non-expresser of pathogenesis-related), mediating heat stress responses. ROS-driven systemic signaling converges with NPR genes, activating RBOHD (respiratory burst oxidase homolog D) via related to apetala 2 (RAP2). This triggers NOA1 (NO-associated) genes, initiating heat stress responses (HSR), including oxidative defenses, osmolyte accumulation, and heat shock proteins (HSPs). (b) The heat stress signal is detected at the plasma membrane by a sensor. This signal is then relayed through calcium (Ca2+) and hydrogen peroxide (H2O2) signaling pathways, resulting in the activation of L-cysteine desulfhydrase (LCD), D-cysteine desulfhydrase (DCD), cysteine synthase (CS) for hydrogen sulfide (H2S) production. H2S interacts with transcription factors, driving the transcription of antioxidants, osmolytes, and heat shock proteins (HSPs), thereby enhancing cell thermotolerance
Paper: Appraisal of the Role of Gaseous Signaling Molecules in Thermo-Tolerance Mechanisms in Plants. Harsha Gautam, et al. Plants (Basel). 2024 Mar;13(6). PMC10975175, F2
Pathway figure: Heat stress triggers nitric oxide (NO) production and increases calcium levels
